# FOXP2 (forkhead box P2)

Organism: Homo sapiens
Source: PhosphoSitePlus regulatory sites

Modified sites with a known effect (1):
- S557 phosphorylation: NAVRHNLsLHKCFVR | domain Forkhead | function: molecular association, regulation; protein conformation | process: transcription, altered | other binding: DNA (disrupted) | PMID 29845391

Protein type: C2H2-type zinc finger protein; DNA-binding
UniProt: O15409
